Dctn2 (MGI:MGI:107733)
Organism: Mus musculus
Type: Gene Ontology causal activity model

Annotated activities:
- Dctn2 acts causally upstream of or within melanosome transport [mutant phenotype: PMID 22275436]
- Dctn2 has protein binding; input Bicd2 [physical interaction: PMID 11483508]
- Dctn2 has spectrin binding [sequence orthology: PMID 23704327]
Other statements:
- Dctn2 (located in growth cone) [direct assay: PMID 9144527]